Dopamine
Felis catus, Comparative Toxicogenomics Database, MeSH D004298

Interactions in context:
- Dopamine binds to and results in increased activity of DRD1 protein (PMID 12887611)
